Hydroxocobalamin
Homo sapiens, Comparative Toxicogenomics Database, MeSH D006879

Hydroxocobalamin binds to protein:
- MMACHC (PMID 19700356)

Interactions in context:
- Hydroxocobalamin results in increased activity of [GUCY1A1 protein binds to GUCY1B1 protein] (PMID 22171090)
- Aluminum inhibits the reaction [[Hydroxocobalamin co-treated with S-Adenosylmethionine] results in increased activity of MTR protein alternative form] (PMID 26989453)
- Arsenic inhibits the reaction [[Hydroxocobalamin co-treated with S-Adenosylmethionine] results in increased activity of MTR protein alternative form] (PMID 26989453)
- Buthionine Sulfoximine inhibits the reaction [[Hydroxocobalamin co-treated with S-Adenosylmethionine] results in increased activity of MTR protein alternative form] (PMID 26989453)
- Glutathione inhibits the reaction [Buthionine Sulfoximine inhibits the reaction [[Hydroxocobalamin co-treated with S-Adenosylmethionine] results in increased activity of MTR protein alternative form]] (PMID 26989453)
- Glutathione inhibits the reaction [Thimerosal inhibits the reaction [[Hydroxocobalamin co-treated with S-Adenosylmethionine] results in increased activity of MTR protein alternative form]] (PMID 26989453)
- Glutathione promotes the reaction [[Hydroxocobalamin co-treated with S-Adenosylmethionine] results in increased activity of MTR protein alternative form] (PMID 26989453)
- [Hydroxocobalamin co-treated with S-Adenosylmethionine] results in increased activity of MTR protein alternative form (PMID 26989453)
- Lead inhibits the reaction [[Hydroxocobalamin co-treated with S-Adenosylmethionine] results in increased activity of MTR protein alternative form] (PMID 26989453)
- mecobalamin inhibits the reaction [Buthionine Sulfoximine inhibits the reaction [[Hydroxocobalamin co-treated with S-Adenosylmethionine] results in increased activity of MTR protein alternative form]] (PMID 26989453)
- Mercury inhibits the reaction [[Hydroxocobalamin co-treated with S-Adenosylmethionine] results in increased activity of MTR protein alternative form] (PMID 26989453)
- Thimerosal inhibits the reaction [[Hydroxocobalamin co-treated with S-Adenosylmethionine] results in increased activity of MTR protein alternative form] (PMID 26989453)
